Organism: Homo sapiens
Specific function: Localized to zymogen granules, where it functions in trypsinogen activation (By similarity). May indirectly regulate cell motility, cell-cell and cell/extracellular matrix interactions (PubMed:15184879).
Domains: CUB; (PF00431), Zona_pellucida (PF00100)

## Associated metabolites
TRYPSINOGEN

## Gene Ontology
Biological process: trypsinogen activation; cell division; cell cycle; cell adhesion
Cellular component: zymogen granule membrane; transport vesicle membrane; membrane; integral to membrane

## References
PMID 14702039, PMID 15489334, PMID 15164054, PMID 17974005, PMID 12975309, PMID 15184879

Protein: CUB and zona pellucida-like domain-containing protein 1 (gene CUZD1, UniProt Q86UP6, HMDBP14603); also called CUB and ZP domain-containing protein 1, Transmembrane protein UO-44